MNXR167484: reaction in the MetaNetX namespace

Reaction: all-trans-retinol + a fatty acid = an all-trans-retinyl ester + H2O
Not balanced or not checked.
Compounds:
- all-trans-retinol (MNXM1363773; chebi:17336), C20H30O, charge 0, SMILES CC1=C(/C=C/C(C)=C/C=C/C(C)=C/CO)C(C)(C)CCC1
- a fatty acid (MNXM1371144; chebi:28868), CO2*, charge -1, SMILES [*]C(=O)[O-]
- an all-trans-retinyl ester (MNXM728433; chebi:63410), C21H29O2*, charge 0, SMILES [*]C(=O)OC/C=C(C)/C=C/C=C(C)/C=C/C1=C(C)CCCC1(C)C
- H2O (WATER; mnx:WATER), H2O, charge 0, SMILES [H]O[H]

The same reaction in each source database:
- Rhea 38555: an all-trans-retinyl ester + H2O = all-trans-retinol + a fatty acid + H(+)
